Phosphoethanolamine (cpd00285) in ModelSEED biochemistry

formula C2H7NO4P, charge -1, mass 141.0; SMILES [NH3+]CCOP(=O)([O-])[O-]; InChIKey SUHOOTKUPISOBE-UHFFFAOYSA-M

Synonyms: 2-aminoethyl phosphate; 2-ammonioethyl phosphate; 2-azaniumylethyl phosphate; O-phosphoethanolamine; Ethanolamine phosphate; O-Phosphoethanolamine; O-Phosphorylethanolamine; O-phosphonatoethanaminium

KEGG C00346; MetaCyc PHOSPHORYL-ETHANOLAMINE; ChEBI 58190; BiGG ethamp

Formed in:
- ATP + Aminoethanol <=> ADP + H+ + Phosphoethanolamine (rxn01071, EC 2.7.1.82)
- Sphinganine 1-phosphate <=> Phosphoethanolamine + Hexadecanal (rxn01783, EC 4.1.2.27)
- H2O + Serine phosphoethanolamine => L-Serine + H+ + Phosphoethanolamine (rxn02026, EC 3.1.4.13)
- 2 H+ + Sphingosine 1-phosphate <=> Phosphoethanolamine + Hexadecanal (rxn04374, EC 4.1.2.27)
- H+ [outside] + Phosphoethanolamine [outside] <=> H+ [inside] + Phosphoethanolamine [inside] (rxn05716)
- H2O + Phosphatidylethanolamine <=> H+ + Phosphoethanolamine + 1,2-Diacyl-sn-glycerol (rxn06087, EC 3.1.4.3)
- H2O + 1-Alkenylglycerophosphoethanolamine <=> H+ + Phosphoethanolamine + 1-(1-Alkenyl)-sn-glycerol (rxn07257, EC 3.1.4.-)
- H2O + Plasmenylethanolamine <=> H+ + Phosphoethanolamine + 1-Alkenyl-2-acylglycerol (rxn07258, EC 3.1.4.3)
- Phytosphingosine 1-phosphate <=> H+ + Phosphoethanolamine + 2-Hydroxy-hexadecanal (rxn09581)
- Sphinganine 1-phosphate <=> Phosphoethanolamine + C16-aldehyde (rxn12895)
- Phytosphingosine 1-phosphate <=> Phosphoethanolamine + C16-aldehyde (rxn12896)
- H2O + CPD-538 => L-Serine + H+ + Phosphoethanolamine (rxn17862, EC 3.1.4.13)
- Sphingoid-1-phosphates <=> Phosphoethanolamine + Aldehydes (rxn21745)
- Sphingosine 1-phosphate <=> Phosphoethanolamine + 2-trans-Hexadecenal (rxn31869, EC 4.1.2.27)
- Phosphoethanolamine [inside] <=> Phosphoethanolamine [outside] (rxn33689)
- H2O + Phosphatidylethanolamine <=> H+ + Phosphoethanolamine + 1,2-Diacyl-sn-glycerol (rxn39319)
- H2O + CPD-538 => H+ + Phosphoethanolamine + Serines (rxn41645, EC 3.1.4.13)
- H2O + Alkyl-enyl-acyl-gly-P-EtOH-amines <=> H+ + Phosphoethanolamine + 1-ALKENYL-2-ACYLGLYCEROL (rxn45038)
- phytosphingosine-1-P <=> Phosphoethanolamine + 2-hydroxyhexadecanal (rxn45556, EC 4.1.2.27)
- H2O + 1-Alkenylglycerophosphoethanolamines <=> H+ + Phosphoethanolamine + 1-Alkenyl-glycerol (rxn45936)
- 4-hydroxyeicosasphinganine 1-phosphate <=> Phosphoethanolamine + 2-hydroxyoctadecanal (rxn50227)
- 15-methylhexadecasphing-4-enine 1-phosphate <=> Phosphoethanolamine + (2E)-13-methyltetradecenal (rxn50303)
- 15-methylhexadecasphinganine 1-phosphate <=> Phosphoethanolamine + 13-methyltetradecanal (rxn50309)
- H2O + 1-O-(1Z-alkenyl)-2-acyl-sn-glycero-3-phosphoethanolamine <=> H+ + Phosphoethanolamine + 1-O-(1Z-alkenyl)-2-acyl-sn-glycerol (rxn50486)
- Sphingoid-1-phosphates <=> Phosphoethanolamine + RCHO (rxn51104)
- sphinga-4E,14Z-dienine-1-phosphate <=> Phosphoethanolamine + (2E,12Z)-hexadecadienal (rxn55572)
- H+ + phosphoserine => CO2 + Phosphoethanolamine (rxn56735)
Consumed in:
- H2O + Phosphoethanolamine => Phosphate + NH3 + Acetaldehyde (rxn00538, EC 4.2.3.2)
- S-Adenosyl-L-methionine + Phosphoethanolamine <=> S-Adenosyl-homocysteine + H+ + N-Methylethanolamine phosphate (rxn01478, EC 2.1.1.103)
- CTP + H+ + Phosphoethanolamine <=> PPi + CDPethanolamine (rxn01479, EC 2.7.7.14)
- Phosphoethanolamine + Hexadecenal <=> Sphingosine 1-phosphate (rxn03458, EC 4.1.2.-, 4.1.2.27)
- H2O + Phosphoethanolamine <=> Phosphate + Aminoethanol (rxn04683, EC 3.1.3.75)
- 3 S-Adenosyl-L-methionine + Phosphoethanolamine <=> 3 S-Adenosyl-homocysteine + 3 H+ + Phosphocholine (rxn50061)